T-box(Asn) - Streptococcaceae
Streptococcaceae, RegPrecise 3

Biological process: Amino acid metabolism
Effector: Asn-tRNA
Regulator family: RF00230
Regulator type: RNA regulatory element
Genomes: Streptococcus mutans UA159 (4 genes); Streptococcus sanguinis SK36 (4 genes); Streptococcus gordonii str. Challis substr. CH1 (4 genes)

Regulated gene orthologs, most conserved first:
- aspS2 (Aspartyl-tRNA synthetase (EC 6.1.1.12)): 3 of 3 genomes (SMU.1822, SSA_0568, SGO_0434)
- gatC (Aspartyl-tRNA(Asn) amidotransferase subunit C (EC 6.3.5.6) @ Glutamyl-tRNA(Gln) amidotransferase subunit C (EC 6.3.5.7)): 3 of 3 genomes (SMU.1821c, SSA_0569, SGO_0435)
- gatA (Aspartyl-tRNA(Asn) amidotransferase subunit A (EC 6.3.5.6) @ Glutamyl-tRNA(Gln) amidotransferase subunit A (EC 6.3.5.7)): 3 of 3 genomes (SMU.1820c, SSA_0570, SGO_0436)
- gatB (Aspartyl-tRNA(Asn) amidotransferase subunit B (EC 6.3.5.6) @ Glutamyl-tRNA(Gln) amidotransferase subunit B (EC 6.3.5.7)): 3 of 3 genomes (SMU.1819, SSA_0571, SGO_0437)
